Reaction: 4alpha-Methylcholesta-8-en-3beta-ol <-> Methostenol (SABIO-RK)
Pathways: Terpenoid backbone biosynthesis
KEGG Reaction: R04671